MNXR199784: reaction in the MetaNetX namespace

Reaction: diphosphate + L-isoleucinyl-[PCP domain within AprK NRPS] + AMP = a holo-PCP domain within [AprK NRPS] + ATP + L-isoleucine
Mass and charge balanced.
Compounds:
- diphosphate (MNXM11; chebi:33019), HO7P2, charge -3, SMILES [H]OP(=O)([O-])OP(=O)([O-])[O-]
- L-isoleucinyl-[PCP domain within AprK NRPS] (MNXM1562932; metacycM:Isoleucinyl-PCP-AprK), C20H37N4O9PS*2, charge 0, SMILES [*]N[C@@H](COP(=O)([O-])OCC(C)(C)[C@@H](O)C(=O)NCCC(=O)NCCSC(=O)[C@@H]([NH3+])[C@@H](C)CC)C([*])=O
- AMP (MNXM728294; chebi:456215), C10H12N5O7P, charge -2, SMILES NC1=NC=NC2=C1N=CN2[C@@H]1O[C@H](COP(=O)([O-])[O-])[C@@H](O)[C@H]1O
- a holo-PCP domain within [AprK NRPS] (MNXM1562718; metacycM:AprK-PCP-Domain), C14H25N3O8PS*2, charge -1, SMILES [*]N[C@@H](COP(=O)([O-])OCC(C)(C)[C@@H](O)C(=O)NCCC(=O)NCCS)C([*])=O
- ATP (MNXM3; chebi:30616), C10H12N5O13P3, charge -4, SMILES NC1=NC=NC2=C1N=CN2[C@@H]1O[C@H](COP(=O)([O-])OP(=O)([O-])OP(=O)([O-])[O-])[C@@H](O)[C@H]1O
- L-isoleucine (MNXM728337; chebi:58045), C6H13NO2, charge 0, SMILES CC[C@H](C)[C@H]([NH3+])C(=O)[O-]
EC numbers: 6.2.1

The same reaction in each source database:
- MetaCyc RXN-23093: L-isoleucine + a holo-PCP domain within [AprK NRPS] + ATP => L-isoleucinyl-[PCP domain within AprK NRPS] + AMP + diphosphate
